trans-2-C161-CoA (cpd16835) in ModelSEED biochemistry

Formed in:
- O2 + hexadecanoyl-9-ene-CoA <=> H2O2 + trans-2-C161-CoA (rxn13070)
Consumed in:
- NADPH + H+ + trans-2-C161-CoA <=> NADP + trans-3-C16-CoA (rxn13087)